Reaction: ATP + 6-Aminoglucose <-> ADP + 6-Aminoglucose 6-phosphate (SABIO-RK)

Saccharomyces cerevisiae: hexokinase (EC 2.7.1.1). Source: Phosphorylated aminosugars: synthesis, properties, and reactivity in enzymatic reactions (PMID 1827991).
  6-Aminoglucose + ATP => 6-Aminoglucose 6-phosphate + ADP; rate law Michaelis-Menten; pH 8.2, 25 °C; Km(6-Aminoglucose) 0.0052 ± 0.0007 M, concentration(ATP) 0.004 M
  6-Aminoglucose + ATP => ADP + 6-Aminoglucose 6-phosphate; rate law Michaelis-Menten; pH 9, 25 °C; Km(6-Aminoglucose 6-phosphate) 0.0017 ± 0.0002 M, concentration(ATP) 0.004 M
  ATP + 6-Aminoglucose => 6-Aminoglucose 6-phosphate + ADP; rate law Michaelis-Menten; pH 10, 25 °C; Km(6-Aminoglucose) 0.0013 ± 0.0001 M, concentration(ATP) 0.004 M
  ATP + 6-Aminoglucose => ADP + 6-Aminoglucose 6-phosphate; rate law Michaelis-Menten; pH 8.7, 25 °C; concentration(ATP) 0.004 M, concentration(6-Aminoglucose 6-phosphate) 0.05 M, Km(ATP) 8.3e-05 ± 1.9e-05 M